Transport systems of one family in the Transporter Classification Database ().

Spanin of 203 aas and 2 or 3 TMSs, RIO-1_6.
Example: Spanin of Pseudoalteromonas phage RIO-1
Protein: R4JMX4 - Spanin - Pseudoalteromonas phage RIO-1 - 2 TMS

One component spanin of 189 aas and 2 (possibly 3) TMSs, N- and C-terminal, with one possible TMS adjacent to the N-terminal TMS.
Example: Spanin of Pseudoalteromonas phage HP1
Protein: YP_009966415 - YP_009966415.1 hypothetical protein HWA86_gp37 - Pseudoalteromonas phage HP1 - 3 TMS

Spanin of 251 aas and 1 N-terminal TMS plus 2 C-terminal TMSs.
Example: Spanin of phage KZY1-k141_1263260
Protein: XPQ50034.1 - spanin - phage KZY1-k141_1263260 - 2 TMS

Spanin of 217 aas and 2 or 3 TMSs at the N- and C-termini.
Example: Spanin of Pseudoalteromonas phage PH357
Protein: APC44502.1 - hypothetical protein - Pseudoalteromonas phage PH357 - 3 TMS

Together, these records describe The Spanin4 (Spanin4) Family (TC 1.M.4).